SRRM2 (serine/arginine repetitive matrix 2)
Signalling relations curated in SPIKE. Organism: Homo sapiens.

Upstream: ATR regulates (effect not stated) SRRM2 by phosphorylation. Stokes et al (Comb Lab) [Stokes 2007, PMID 18077418]
Upstream: ATM regulates (effect not stated) SRRM2 by phosphorylation. Shelly [Matsuoka 2007, PMID 17525332]
Interacts with: MAGEB2 (Y2H) [PMID 17145710]; YWHAB (Y2H) [PMID 15324660, 17145710, 17353931]; YWHAZ [PMID 15161933]; YWHAG (Y2H) [PMID 15324660, 17145710, 17353931]; SFN [PMID 15778465]; BAK1 (Y2H) [PMID 17145710, 17353931]; RNPS1 (Y2H) [PMID 17145710, 17353931]; SF3A2 [PMID 17332742]